A KEGG ortholog group

[Diseases]
  Distal hereditary motor neuropathies (H00856)
  Arterial tortuosity-bone fragility syndrome (H02830)

[Functional classification]
  KEGG Orthology (KO) > Brite Hierarchies > Protein families: signaling and cellular processes > Domain-containing proteins not elsewhere classified
  Domain-containing proteins not elsewhere classified > C1q domain-containing proteins > Emilin / mutimerin group proteins

This ortholog is emilin.
KEGG ortholog K24246
Symbol: EMILIN

[Genes in model organisms]
  Homo sapiens (human): EMILIN1, EMILIN2, EMILIN3
  Mus musculus (house mouse): Emilin1, Emilin2, Emilin3
  Rattus norvegicus (rat): Emilin1, Emilin2, Emilin3
  Danio rerio (zebrafish): emilin2a, emilin3b, emilin1a, emilin2b, emilin1b

[Cross-references]
  GO: 0030023

[References]
  Doliana R et al. EMILIN, a component of the elastic fiber and a new member of the C1q/tumor necrosis factor superfamily of proteins. J Biol Chem 274:16773-81 (1999) doi:10.1074/jbc.274.24.16773
  Doliana R et al. Isolation and characterization of EMILIN-2, a new component of the growing EMILINs family and a member of the EMI domain-containing superfamily. J Biol Chem 276:12003-11 (2001) doi:10.1074/jbc.M011591200
